C21-steroid hormone metabolism in Streptomyces exfoliatus (Streptomyces hydrogenans)

Class: Lipid metabolism

Member: 3-alpha-(or 20-beta)-hydroxysteroid dehydrogenase, UniProt P19992, EC 1.1.1.53
  androstan-3alpha,17beta-diol + NAD(+) = 17beta-hydroxyandrostanone + NADH + H(+) [RHEA:22400]
